N-hexadecanoyl-sn-glycero-3-phosphoethanolamine (cpd41371) in ModelSEED biochemistry

formula C21H43NO7P, charge -1; SMILES CCCCCCCCCCCCCCCC(=O)NCCOP(=O)([O-])OC[C@H](O)CO; InChIKey FIXMIXZULLAMCB-HXUWFJFHSA-M

Synonyms: (2R)-2,3-dihydroxypropyl 2-(hexadecanoylamino)ethyl phosphate; sn-glycero-3-phospho-N-(palmitoyl)ethanolamine; N-palmitoyl-sn-glycero-3-phosphoethanolamine(1-)

MetaCyc CPD-22241; ChEBI 85226

Formed in:
- H2O + N-hexadecanoyl-1-(9Z-octadecenoyl)-sn-glycero-3-phosphoethanolamine => H+ + Oleate + N-hexadecanoyl-sn-glycero-3-phosphoethanolamine (rxn52072)
Consumed in:
- H2O + N-hexadecanoyl-sn-glycero-3-phosphoethanolamine <=> H+ + Glycerol-3-phosphate + Palmidrol (rxn52084)